MNXR185164: reaction in the MetaNetX namespace

Reaction: (31R)-8,12-diethylbacteriochlorophyllide e (MNXM1100669) + H2O (WATER) = (31R)-8,12-diethyl-71,71-dihydroxybacteriochlorophyllide c (MNXM1100675)
Mass and charge balanced.
Compounds:
- (31R)-8,12-diethylbacteriochlorophyllide e (MNXM1100669; seedM:cpd33658), C35H36MgN4O5, charge -1, SMILES CCC1=C(C=O)C2=CC3=C([C@@H](C)O)C(C)=C4C(C)=C5[C@@H](C)[C@H](CCC(=O)[O-])C6=C7CC(=O)C8=C7N7C(=C8CC)C=C1N2~[Mg]7(N34)N56
- H2O (WATER; mnx:WATER), H2O, charge 0, SMILES [H]O[H]
- (31R)-8,12-diethyl-71,71-dihydroxybacteriochlorophyllide c (MNXM1100675; seedM:cpd33709), C35H38MgN4O6, charge -1, SMILES CCC1=C(C(O)O)C2=CC3=C([C@@H](C)O)C(C)=C4C(C)=C5[C@@H](C)[C@H](CCC(=O)[O-])C6=C7CC(=O)C8=C7N7C(=C8CC)C=C1N2~[Mg]7(N34)N56

The same reaction in each source database:
- ModelSEED rxn43457: (31R)-8,12-diethyl-71,71-dihydroxybacteriochlorophyllide c = H2O + (31R)-8,12-diethylbacteriochlorophyllide e
